MNXR165653: 2-acylglycerol-3-phosphate O-acyltransferase

Reaction: a 1,2-diacyl-sn-glycero-3-phosphate + CoA = an acyl-CoA + a 2-acyl-sn-glycerol 3-phosphate
Not balanced or not checked.
EC numbers: 2.3.1.52 (2-acylglycerol-3-phosphate O-acyltransferase)

The same reaction in each source database:
- Rhea 14233: a 2-acyl-sn-glycerol 3-phosphate + an acyl-CoA = a 1,2-diacyl-sn-glycero-3-phosphate + CoA
